jadomycin biosynthesis in Acinetobacter baylyi ADP1
Subsystem of OptFlux repository model iAbaylyiV4, a genome-scale metabolic model of Acinetobacter baylyi ADP1. It holds 1 reaction and 5 genes.
The model file names no subsystems; reactions are grouped by the subsystem or pathway that their identifiers have in BiGG, VMH, KEGG or MetaCyc, so a group may be only a fragment of its pathway.

- hco3- + h+ + atp + acetyl-coa ⇌ phosphate + malonyl-coa + adp in the cytosol. acetyl-coa carboxylase, encoded by (ACIAD_RS13715 and accD) and ACIAD_RS03885 and accC and accB.

Genes: ACIAD_RS13715, accD, ACIAD_RS03885, accC, accB